hek (ZFIN:ZDB-GENE-070117-2119)
GO-CAM causal activity model. Organism: Danio rerio.

Annotated activities:
- ZDB-GENE-070117-2119 acts causally upstream of or within otolith formation [mutant phenotype: PMID 9007247]